microRNA: hsa-miR-4281
Species: Homo sapiens
Database: miRTarBase
Content: experimentally tested microRNA to target interactions; genes are those of the organism named

Weak evidence from HITS-CLIP, PMID 19536157 (5):
SFTPB, NFAM1, APOL6, MFRP, PIGR

Weak evidence from HITS-CLIP, PMID 23313552 (5):
PLEKHG2, ABHD18, PER2, PSMC4, MLEC

Weak evidence from HITS-CLIP, PMID 23824327 (5):
- ALDOC (aldolase, fructose-bisphosphate C)
- ELAVL3 (ELAV like RNA binding protein 3)
- FOSL2 (FOS like 2, AP-1 transcription factor subunit)
- IP6K1 (inositol hexakisphosphate kinase 1)
- TMEM59 (transmembrane protein 59)

Weak evidence from HITS-CLIP, PMID 24906430 (1):
NCDN

Weak evidence from PAR-CLIP, PMID 21572407 (3):
IBA57, PSMG1, UGT2B10

Weak evidence from PAR-CLIP, PMID 22012620 (2):
- SNX33 (sorting nexin 33)
- THBS2 (thrombospondin 2)

Weak evidence from PAR-CLIP, PMID 23592263 (8):
BCL3, CDKN1A, EFHD2, PACS2, PRRT2, SESN2, SLC29A2, ZBTB7B

Weak evidence from PAR-CLIP, PMID 26701625 (3):
KPNA6, KCNH2, AKT1S1

Weak evidence from PAR-CLIP, PMID 27292025 (3):
PRXL2B, ZNF394, NF2
